L-leucine biosynthesis in Burkholderia orbicola (strain AU 1054)

Class: Amino-acid biosynthesis

Sub-pathway: L-leucine from 3-methyl-2-oxobutanoate
Step 1 of 4: 2-isopropylmalate synthase, gene leuA (Bcen_1648), UniProt Q1BV03, EC 2.3.3.13
  3-methyl-2-oxobutanoate + acetyl-CoA + H2O = (2S)-2-isopropylmalate + CoA + H(+) [RHEA:21524]
  Cofactors: Mn(2+)
  Location: Cytoplasm
  Function: Catalyzes the condensation of the acetyl group of acetyl-CoA with 3-methyl-2-oxobutanoate (2-ketoisovalerate) to form 3-carboxy-3-hydroxy-4-methylpentanoate (2-isopropylmalate).
  Evidence for the pathway: by sequence model
Step 2 of 4: 3-isopropylmalate dehydratase large subunit, gene leuC (Bcen_4418), UniProt Q1BM55, EC 4.2.1.33
  (2R,3S)-3-isopropylmalate = (2S)-2-isopropylmalate [RHEA:32287]
  Cofactors: [4Fe-4S] cluster
  Function: Catalyzes the isomerization between 2-isopropylmalate and 3-isopropylmalate, via the formation of 2-isopropylmaleate.
  Evidence for the pathway: by sequence model
